somatostatin receptor 2
KEGG ortholog K04218
Symbol: SSTR2

[Pathways]
- cAMP signaling pathway (map04024)
- Neuroactive ligand-receptor interaction (map04080)
- Hormone signaling (map04081)
- map04900 (map04900)
- Growth hormone synthesis, secretion and action (map04935)
- Gastric acid secretion (map04971)

[Functional classification]
- KEGG Orthology (KO) > Brite Hierarchies > Protein families: signaling and cellular processes > G protein-coupled receptors
- G protein-coupled receptors > Rhodopsin family > Peptide > Somatostatin

[Genes in model organisms]
- Homo sapiens (human): SSTR2
- Mus musculus (house mouse): Sstr2
- Rattus norvegicus (rat): Sstr2
- Danio rerio (zebrafish): sstr2a, LOC100333697, sstr2b

[Cross-references]
- GO: 0004994

[References]
- Yamada Y et al. Cloning and functional characterization of a family of human and mouse somatostatin receptors expressed in brain, gastrointestinal tract, and kidney. Proc Natl Acad Sci U S A 89:251-5 (1992) PMID:1346068
